thiocoraline
Homo sapiens, Comparative Toxicogenomics Database, MeSH C109005

Interactions in context:
- CYP1A1 protein affects the metabolism of thiocoraline (PMID 15122071)
- CYP2C8 protein affects the metabolism of thiocoraline (PMID 15122071)
- CYP2C9 protein affects the metabolism of thiocoraline (PMID 15122071)
- CYP3A4 protein affects the metabolism of thiocoraline (PMID 15122071)
